AGTR2 (angiotensin II receptor, type 2)
Signalling relations curated in SPIKE. Organism: Homo sapiens.

- Member of: Rhodopsin-gamma (family)